CRYAB: pathway-derived functional interactions
Reactome functional interaction network. Organism: Homo sapiens.

CRYAB is acted on by [expression control] CTBP2, EP300.